Organism: Drosophila melanogaster

Receptors in cell-cell communication lists:
dpr10: listed by FlyPhoneDB2; other; high rank; annotation
dpr11: listed by FlyPhoneDB2; other; high rank; annotation
dpr15: listed by FlyPhoneDB2; other; high rank; annotation
dpr21: listed by FlyPhoneDB2; other; high rank; annotation
dpr6: listed by FlyPhoneDB2; other; high rank; annotation
dpr8: listed by FlyPhoneDB2; other; high rank; annotation
dpr9: listed by FlyPhoneDB2; other; high rank; annotation

Ligand: DIP-beta